Proteorhodopsin

Functional roles, each with the reactions it catalyses.

Octaprenyl diphosphate synthase (EC 2.5.1.90)
  Isopentenyldiphosphate + DMAPP => PPi + Geranyldiphosphate (rxn01213)
  Isopentenyldiphosphate + Geranyldiphosphate => PPi + Farnesyldiphosphate (rxn01466)
  Isopentenyldiphosphate + Farnesyldiphosphate => PPi + Geranylgeranyl diphosphate (rxn01486)
  Isopentenyldiphosphate + all-trans-Hexaprenyl diphosphate => PPi + all-trans-Heptaprenyl diphosphate (rxn03891)
  Isopentenyldiphosphate + pendp => PPi + all-trans-Hexaprenyl diphosphate (rxn03892)
  Isopentenyldiphosphate + Geranylgeranyl diphosphate => PPi + pendp (rxn05287)
  Isopentenyldiphosphate + all-trans-Heptaprenyl diphosphate => PPi + Farnesylfarnesylgeraniol (rxn12008)
Phytoene synthase (EC 2.5.1.32)
  2 Geranylgeranyl diphosphate => PPi + Prephytoene diphosphate (rxn01489)
  Prephytoene diphosphate <=> PPi + 15-cis-Phytoene (rxn02945)
  Prephytoene diphosphate <=> PPi + Phytoene (rxn05031)

Class: Photosynthesis